Enzyme: PRKCH (protein kinase C eta)
Organism: Homo sapiens
Source: iPTMnet

Substrates (phosphorylation sites) (11):
- NOS3 (nitric oxide synthase 3): T495 (SIGNOR); PMID 24379783
- GSK3A (glycogen synthase kinase 3 alpha): S21 (SIGNOR); PMID 11884598
- GSK3B (glycogen synthase kinase 3 beta): S9 (SIGNOR); PMID 19836308
- ITGB2 (integrin subunit beta 2): S745 (SIGNOR); T758 (SIGNOR); PMID 11700305
- PTPN11 (protein tyrosine phosphatase non-receptor type 11): S576 (HPRD); S576 (SIGNOR); PMID 11781100
- PRKD1 (protein kinase D1): S738 (HPRD); S738 (neXtProt); S742 (neXtProt); S738 (SIGNOR); S742 (SIGNOR); PMID 10867018, 11741879, 10197446
- ANXA1 (annexin A1): S27 (SIGNOR); PMID 24103589
- PRKCH (protein kinase C eta): S28 (UniProt); S32 (UniProt); PMID 16973127
- PRKD2 (protein kinase D2): S706 (neXtProt); S710 (neXtProt); S876 (neXtProt); S706 (SIGNOR); S710 (SIGNOR); S876 (SIGNOR); PMID 12058027
- OCLN (occludin): T403 (neXtProt); T404 (neXtProt); PMID 19114660
- RELA (RELA proto-oncogene, NF-kB subunit): S536 (neXtProt); PMID 21820409
